Data on one enzyme class from the literature (BRENDA)

Natural substrates and products:
- butan-1-ol + ferricytochrome c -> butanal + ferrocytochrome c + H+; Thauera butanivorans, Thauera butanivorans ATCC 43655 [Vangnai 2002a, Vangnai 2001, Vangnai 2002b]

Substrates and products:
- no activity with 2-butanol; Thauera butanivorans [Vangnai 2002a]
- the enzyme also exhibits ferricyanide-dependent alcohol dehydrogenase activity; Thauera butanivorans [Vangnai 2001]
- 1,2-butanediol + ferricytochrome c -> ? (30% activity compared to 1-butan-1-ol); Thauera butanivorans [Vangnai 2001]
- 1,2-propanediol + ferricytochrome c -> ? (4% activity compared to 1-butan-1-ol); Thauera butanivorans [Vangnai 2001]
- 1,3-propanediol + ferricytochrome c -> ? (5% activity compared to 1-butan-1-ol); Thauera butanivorans [Vangnai 2001]
- 1,4-butanediol + ferricytochrome c -> ? (24% activity compared to 1-butan-1-ol); Thauera butanivorans [Vangnai 2001]
- 1,4-pentanediol + ferricytochrome c -> ? (1% activity compared to 1-butan-1-ol); Thauera butanivorans [Vangnai 2001]
- 1-heptanol + ferricytochrome c -> heptanal + ferrocytochrome c + H+ (31% activity compared to 1-butan-1-ol); Thauera butanivorans [Vangnai 2001]
- 1-hexanol + ferricytochrome c -> hexanal + ferrocytochrome c + H+ (29% activity compared to 1-butan-1-ol); Thauera butanivorans [Vangnai 2001]
- 1-nonanol + ferricytochrome c -> nonanal + ferrocytochrome c + H+ (9% activity compared to 1-butan-1-ol); Thauera butanivorans [Vangnai 2001]
- 1-octanol + ferricytochrome c -> octanal + ferrocytochrome c + H+ (19% activity compared to 1-butan-1-ol); Thauera butanivorans [Vangnai 2001]
- 1-pentanol + ferricytochrome c -> pentanal + ferrocytochrome c + H+ (45% activity compared to 1-butan-1-ol); Thauera butanivorans [Vangnai 2001]
- 1-propanol + ferricytochrome c -> propanal + ferrocytochrome c + H+ (66% activity compared to 1-butan-1-ol); Thauera butanivorans [Vangnai 2001]
- 2,3-butanediol + ferricytochrome c -> ? (2% activity compared to 1-butan-1-ol); Thauera butanivorans [Vangnai 2001]
- 2,4-pentanediol + ferricytochrome c -> ? (2% activity compared to 1-butan-1-ol); Thauera butanivorans [Vangnai 2001]
- 2-butanol + ferricytochrome c -> 2-butanone + ferrocytochrome c + H+ (9% activity compared to 1-butan-1-ol); Thauera butanivorans [Vangnai 2001]
- 2-heptanol + ferricytochrome c -> 2-heptanone + ferrocytochrome c + H+ (49% activity compared to 1-butan-1-ol); Thauera butanivorans [Vangnai 2001]
- 2-hexanol + ferricytochrome c -> ? (56% activity compared to 1-butan-1-ol); Thauera butanivorans [Vangnai 2001]
- 2-nonanol + ferricytochrome c -> 2-nonanone + ferrocytochrome c + H+ (35% activity compared to 1-butan-1-ol); Thauera butanivorans [Vangnai 2001]
- 2-octanol + ferricytochrome c -> 2-octanone + ferrocytochrome c + H+ (42% activity compared to 1-butan-1-ol); Thauera butanivorans [Vangnai 2001]
- 2-pentanol + ferricytochrome c -> 2-pentanone + ferrocytochrome c + H+ (68% activity compared to 1-butan-1-ol); Thauera butanivorans [Vangnai 2001]
- 2-propanol + ferricytochrome c -> ? (52% activity compared to 1-butan-1-ol); Thauera butanivorans [Vangnai 2001]
- acetaldehyde + ferricytochrome c -> ? (54% activity compared to 1-butan-1-ol); Thauera butanivorans [Vangnai 2001]
- benzyl alcohol + ferricytochrome c -> benzaldehyde + ferrocytochrome c + H+ (11% activity compared to 1-butan-1-ol); Thauera butanivorans [Vangnai 2001]
- butyraldehyde + ferricytochrome c -> ? (78% activity compared to 1-butan-1-ol); Thauera butanivorans [Vangnai 2001]
- ethanol + ferricytochrome c -> acetaldehyde + ferrocytochrome c + H+ (34% activity compared to 1-butan-1-ol); Thauera butanivorans [Vangnai 2001]
- methanol + ferricytochrome c -> formaldehyde + ferrocytochrome c + H+ (2% activity compared to 1-butan-1-ol); Thauera butanivorans [Vangnai 2001]
- phenol + ferricytochrome c -> ? (13% activity compared to 1-butan-1-ol); Thauera butanivorans [Vangnai 2001]
- propionaldehyde + ferricytochrome c -> ? (61% activity compared to 1-butan-1-ol); Thauera butanivorans [Vangnai 2001]

Cofactors:
- NAD+-independent; Thauera butanivorans [Vangnai 2001]
- heme c; Thauera butanivorans [Vangnai 2002a, Vangnai 2001, Vangnai 2002b]
- pyrroloquinoline quinone; Thauera butanivorans [Vangnai 2002a, Vangnai 2001, Vangnai 2002b]

Metals and ions:
- Ca2+ (calcium ions (up to 10 mM) increase the enzyme activity substantially); Thauera butanivorans [Vangnai 2001]
- NH4+ (activity is increased approximately 3fold in the presence of ammonium ions (4 mM)); Thauera butanivorans [Vangnai 2001]

Inhibitors (-):
- not inhibited by cyanide (1 mM); Thauera butanivorans [Vangnai 2002b]
- antimycin A (12% inhibition at 1 mM); Thauera butanivorans [Vangnai 2002b]
- Salicylhydroxamic acid (7% inhibition at 3 mM); Thauera butanivorans [Vangnai 2002b]

KM:
- 0.007 mM for butan-1-ol (at pH 8.0 and 25°C); Thauera butanivorans [Vangnai 2001]

kcat/KM:
- 720 mM-1 s-1 for butan-1-ol (at pH 8.0 and 25°C); Thauera butanivorans [Vangnai 2001]

Specific activity:
- 0.13 µmol/min/mg (crude supernatant, at pH 8.0 and 25°C); Thauera butanivorans [Vangnai 2001]
- 4.8 µmol/min/mg (after 37fold purification, at pH 8.0 and 25°C); Thauera butanivorans [Vangnai 2001]

Function:
- malfunction (insertional disruption of the enzyme gene affects adversely, but does not eliminate, butane utilization); Thauera butanivorans [Vangnai 2002a]

Expression:
- up-regulated (enzyme mRNA is induced when the cell's 1-butanol oxidation activity is induced); Thauera butanivorans [Vangnai 2002a]

Localisation:
- periplasm; Thauera butanivorans [Vangnai 2002a, Vangnai 2002b]
- soluble; Thauera butanivorans [Vangnai 2001]

Source tissue:
- culture condition:butane-grown cell; Thauera butanivorans [Vangnai 2001]

Subunits:
- x * 66000, SDS-PAGE; Thauera butanivorans [Vangnai 2002a]
- x * 70900, calculated from amino acid sequence; Thauera butanivorans [Vangnai 2002a]
- monomer (1 * 66000, SDS-PAGE); Thauera butanivorans [Vangnai 2001]

Molecular weight:
- 66000 Da (1 * 66000, SDS-PAGE); Thauera butanivorans [Vangnai 2001]
- 66000 Da (x * 66000, SDS-PAGE); Thauera butanivorans [Vangnai 2002a]
- 69000 Da (gel filtration); Thauera butanivorans [Vangnai 2001]
- 70900 Da; Thauera butanivorans [Vangnai 2002a]

pH optimum:
- 8; Thauera butanivorans [Vangnai 2001]

Temperature optimum:
- 60 °C; Thauera butanivorans [Vangnai 2001]

pI:
- 6.7 (calculated from amino acid sequence); Thauera butanivorans [Vangnai 2002a]

Thermal stability:
- 25-60 °C (the temperature range of maximum stability of the enzyme is 25-32°C, within which the loss of enzyme activity is insignificant after a 30 min incubation. In contrast, enzyme activity is decreased 77% when incubated at 60°C for the same period of time); Thauera butanivorans [Vangnai 2001]

Storage:
- -80, 25 mM Tris-HCl pH 8.0, more than 6 months, no loss of activity; Thauera butanivorans [Vangnai 2001]

Purification:
- ammonium sulfate precipitation, 4-amino-butanol affinity column chromatography, and Q-Sepharose column chromatography; Thauera butanivorans [Vangnai 2001]
- Q-Sepharose column chromatography and Superose 6 gel filtration; Thauera butanivorans [Vangnai 2002b]

Enzyme: EC 1.1.2.9: 1-butanol dehydrogenase (cytochrome c).
Synonyms: 1-butanol dehydrogenase, BDH
KEGG pathways: Biosynthesis of secondary metabolites; Glycolysis / Gluconeogenesis; Microbial metabolism in diverse environments; Pyruvate metabolism
MetaCyc pathways: butane degradation
Protein:
- Thauera butanivorans, Thauera butanivorans ATCC 43655 [Vangnai 2001, Vangnai 2002b]
- bdh (Q9AF95) (ATCC 43655); Thauera butanivorans [Vangnai 2002a]
Names used:
- 1-butanol dehydrogenase; Thauera butanivorans [Vangnai 2002a, Vangnai 2001, Vangnai 2002b]
- BDH; Thauera butanivorans [Vangnai 2002a, Vangnai 2001, Vangnai 2002b]

References:
[Vangnai 2002a] Vangnai, A.S.; Arp, D.J.; Sayavedra-Soto, L.A. Two distinct alcohol dehydrogenases participate in butane metabolism by Pseudomonas butanovora (2002), J. Bacteriol., 184, 1916-1924.
[Vangnai 2001] Vangnai, A.S.; Arp, D.J. An inducible 1-butanol dehydrogenase, a quinohaemoprotein, is involved in the oxidation of butane by Pseudomonas butanovora (2001), Microbiology, 147, 745-756.
[Vangnai 2002b] Vangnai, A.; Sayavedra-Soto, L.; Arp, D. Roles for the two 1-butanol dehydrogenases of Pseudomonas butanovora in butane and 1-butanol metabolism (2002), J. Bacteriol., 184, 4343-4350.